Protein: UHRF1 (ubiquitin like with PHD and ring finger domains 1)
Organism: Homo sapiens
Source: PhosphoSitePlus regulatory sites
Protein type: DNA-binding; EC 6.3.2.-; EC 6.3.2.19; Ligase; Transcription factor; UBIQUITIN LIGASE; Ubiquitin conjugating system; Ubiquitin ligase
UniProt: Q96T88

Modified sites with a known effect (17):
- S95 phosphorylation: SELSDTDsGCCLGQS | function: protein degradation; molecular association, regulation | protein binding: BTRC (induced) | PMID 23297342
- S265 phosphorylation: NVVLGDDsLNDCRII | domain TTD | function: protein stabilization; molecular association, regulation | process: cell cycle regulation; cell growth, induced | protein binding: USP7 (induced) | note: inhibits polyubiquitination of itself | PMID 37788997
- S298 phosphorylation: DNPMRRKsGPSCKHC | function: molecular association, regulation; protein conformation | process: cell cycle regulation | protein binding: ATRX (induced); UHRF1 (disrupted) | note: interaction with apo-TTD and the linker domain disrupted | PMID 32428527
- S311 phosphorylation: DNPMRRKsGPSCKHC | function: protein degradation | PMID 28394343
- K490 acetylation: GRDLSGNkRTAEQSC | domain SAD_SRA | function: molecular association, regulation | process: cell cycle regulation; chromatin organization, altered | other binding: DNA (disrupted) | note: inhibits chromatin association; attenuates binding afinity to hemi-methylated DNA;  disrupts the inheritance of global DNA methylation patterns | PMID 32726623
- S639 phosphorylation: QQEGGFAsPRTGKGK | function: protein degradation; molecular association, regulation; ubiquitination | process: cell cycle regulation; cell growth, altered | protein binding: USP7 (disrupted) | PMID 22411829
- K644 acetylation: FASPRTGkGKWKRKS | process: cell cycle regulation; cell growth, induced | PMID 35951156
- K646 acetylation: SPRTGKGkWKRKSAG | process: cell cycle regulation; cell growth, induced | PMID 35951156
- K648 acetylation: RTGKGKWkRKSAGGG | process: cell cycle regulation; cell growth, induced | PMID 35951156
- K650 acetylation: GKGKWKRkSAGGGPS | process: cell cycle regulation; cell growth, induced | PMID 35951156
- S652 phosphorylation: QQEGGFAsPRTGKGK | function: molecular association, regulation | note: S652 phosphorylation showed only a modest (2-fold) reduction of binding affinity, but no direct interaction between S652 and USP7 | PMID 26299963
- S661 phosphorylation: GGPSRAGsPRRTSKK | function: intracellular localization | process: cell cycle regulation | PMID 22072796; 38446667
- K667 acetylation: GSPRRTSkKTKVEPY | function: ubiquitination; methylation; enzymatic activity, induced | note: MOF ncreased DNA methylation, increased global CpG methylation, DNA methylation maintenance | PMID 38446667
- K668 acetylation: SPRRTSKkTKVEPYS | function: ubiquitination; methylation; enzymatic activity, induced | note: MOF ncreased DNA methylation, increased global CpG methylation, DNA methylation maintenance | PMID 38446667
- K670 acetylation: RRTSKKTkVEPYSLT | function: ubiquitination; methylation; enzymatic activity, induced | note: MOF ncreased DNA methylation, increased global CpG methylation, DNA methylation maintenance | PMID 38446667
- S674 phosphorylation: GGPSRAGsPRRTSKK | function: molecular association, regulation; ubiquitination | protein binding: BRCA1 (induced) | note: accumulation at DSB sites | PMID 26727879
- S682 phosphorylation: SLTAQQSsLIREDKS | function: molecular association, regulation | protein binding: PLK1 (induced) | PMID 37788997
